Pathway: D-alanine degradation
Organism: Cereibacter sphaeroides (strain ATCC 17029 / ATH 2.4.9) (Rhodobacter sphaeroides)

Class: Amino-acid degradation

Sub-pathway: NH(3) and pyruvate from D-alanine
Step 1 of 1: D-amino acid dehydrogenase, gene dadA (Rsph17029_3842), UniProt A3PRF6, EC 1.4.99.-
  a D-alpha-amino acid + A + H2O = a 2-oxocarboxylate + AH2 + NH4(+) [RHEA:18125]
  Cofactors: FAD
  Function: Oxidative deamination of D-amino acids.
